Pathway figure: Novel Molecular Mechanism of Lenalidomide in Myeloid Malignancies Independent of Deletion of Chromosome 5q
Paper: Novel Molecular Mechanism of Lenalidomide in Myeloid Malignancies Independent of Deletion of Chromosome 5q. Isaac Park, et al. Cancers (Basel). 2021 Oct;13(20):5084. PMC8534127, F5
Text mining of the figure suggests these Homo sapiens genes: RCAN1, CD28, CUL4A, DDB1, CRBN, IL2RA, IKZF1, IKZF3, IRF4, CAST, GPR68, CAPN1

Caption: Signaling pathways downstream of IKZF1 and IKZF3 in response to lenalidomide. Blue rectangles represent 5q genes. Grey rectangles represent diploid genes. Dashed rectangles represent protein degradation. Dashed circles represent dead cells. Yellow circles represent phosphorylation (Pi). Green circles represent ubiquitination (Ub). Yellow square represents lenalidomide (LEN). Purple square represents Cyclosporin-A (Cys). (A) Lenalidomide executes immunomodulation through CRL4CRBN-dependent and -independent mechanism. Cereblon (CRBN), damaged DNA binding protein 1 (DDB1), cullin 4a (CUL4A) and regulator of cullins 1 (ROC1) form the CRL4CRBN E3 ubiquitin ligase complex. T cell receptor (TCR) and coreceptor serve as the “first” signal to activate various signaling pathway, such as calcineurin (CaN)/nuclear factor of activated T cells (NFAT), and finally activate T cells. Lenalidomide could directly phosphorylate CD28, serving as co-stimulator (i.e., “second” signal) that activates T cell response (i.e., CRL4CRBN-independent mechanism). Regulator of calcineurin 1 (RCAN1) and Cyclosporin-A (Cys) inhibits the activity of calcineurin and T cell response. In the presence of lenalidomide, the CRL4CRBN complex mediates the degradation of IKZF1/3, leading to increased expression of interleukin 2 (IL-2) that activates T cell response (i.e., CRL4CRBN-dependent mechanism). Ag/MHC: antigen and major histocompatibility complex. (B) Lenalidomide mediates anti-myeloma effect through depleting the IKZF1/3-IRF4 pro-survival pathway. In the presence of lenalidomide, the CRL4CRBN complex mediates the degradation of IKZF1/3, leading to reduction of interferon regulatory factor 4 (IRF4) and the resultant apoptosis of multiple myeloma (MM) cells. (C) Lenalidomide mediates anti-leukemia effect through activating the calpain 1 (CAPN1) pro-apoptotic pathway and/or inhibiting the CaN pro-survival pathway. In the presence of lenalidomide, the CRL4CRBN complex mediates the degradation of IKZF1, leading to increased expression of G protein-coupled receptor 68 (GPR68) that elevates intracellular calcium levels ([Ca2+]i) and activates calpain 1 pro-apoptotic pathway in del(5q) MDS cells when the physiological calpain 1 inhibitor calpastatin (CAST), a 5q gene, is expressed at lower levels. Meanwhile, degradation of IKZF1 leads to increased expression of RCAN1 that inhibits the CaN pro-survival pathway in MDS/AML. Cyclosporin-A (Cys) enhances the anti-leukemia effect of lenalidomide through inhibiting CaN.
